miR451 and AMPK Mutual Antagonism in Glioma Cell Migration and Proliferation: A Mathematical Model
miR451 and AMPK Mutual Antagonism in Glioma Cell Migration and Proliferation: A Mathematical Model. Yangjin Kim, et al. PLoS One. 2011;6(12):e28293. PMC3243681, F2

miR-451 levels determine cell migration or proliferation in response to glucose (blue triangle on the left). (A) Low glucose level reduces miR-451 and leads to upregulation of AMPK and enhanced cell motility. (B) Normal glucose level upregulates miR-451, which in turn leads to increased proliferation and decreased cell migration by inhibiting CAB39-LKB1-AMPK pathway. Schematic components of miR-451 and the CAB39/LKB1/AMPK complex is represented by modules ‘M’ (box with red dotted line) and ‘A’ (box with blue dotted line) in our theoretical framework. Blue arrows on the right indicate the switching behavior between a migratory mode in (A) and the proliferative state in (B) in response to fluctuating glucose.

Automatic matches of the figure's words to Homo sapiens gene names (unchecked): MIR451A, STK11, CAB39, PRKAA1, PRKAA2, PRKAB1, PRKAB2, PRKAG1, PRKAG2, PRKAG3, STRADA
